LY 165,163
Type: synthetic organic

Targets:
5-HT1A receptor [HTR1A] (agonist, full agonist; pKi 8.9; human; PMID 9760039)
5-HT6 receptor [Htr6] (agonist, full agonist; pKi 6.1; rat; PMID 7680751)